Organism: Homo sapiens
Category: Drug Action

## Compounds and other labels in the diagram
Chromium

Pathway: Chromium Cr-51 Drug Metabolism Action Pathway (PW146259)